Pathway figure: BRCA-FA pathway as a target for anti-tumor drugs
Paper: BRCA-FA pathway as a target for anti-tumor drugs. Rachel Litman, et al. Anticancer Agents Med Chem. ;8(4):426-430. PMC2564853, F1
Candidate Homo sapiens genes, from OCR of the figure and alias matching: BRCA1

Caption: Activation of the pathway is required to mediate the DNA damage response, repair, and checkpoint response to maintain genomic stability. Loss or inactivation of this pathway leads to defects in DNA repair and/or checkpoint responses that reduce cell survival following ICL-treatment.
